MNXR153157: CDP-Diacylglycerol pyrophostatase (n-C18:1)

Reaction: CMP (MNXM1103302) + 1,2-dioctadec-11-enoyl-sn-glycerol 3-phosphate (MNXM90511) = CDP-1,2-dioctadec-11-enoylglycerol (MNXM736321) + H2O (WATER)
Not balanced or not checked.
Compounds:
- CMP (MNXM1103302; chebi:60377), C9H12N3O8P, charge -2, SMILES NC1=NC(=O)N([C@@H]2O[C@H](COP(=O)([O-])[O-])[C@@H](O)[C@H]2O)C=C1
- 1,2-dioctadec-11-enoyl-sn-glycerol 3-phosphate (MNXM90511; biggM:pa181), C39H72O8P, charge -1, SMILES CCCCCCC=CCCCCCCCCCC(=O)OCC(COP(=O)([O-])O)OC(=O)CCCCCCCCCC=CCCCCCC
- CDP-1,2-dioctadec-11-enoylglycerol (MNXM736321; seedM:cpd15420)
- H2O (WATER; mnx:WATER), H2O, charge 0, SMILES [H]O[H]
EC numbers: 3.6.1.26 (CDP-diacylglycerol diphosphatase)

The same reaction in each source database:
- ModelSEED rxn08205 (CDP-Diacylglycerol pyrophostatase (n-C18:1); CDAPPA181): H2O + CDP-1,2-dioctadec-11-enoylglycerol = CMP + H+ + 1,2-dioctadec-11-enoyl-sn-glycerol 3-phosphate
